Pathway: IMP biosynthesis via de novo pathway
Organism: Stenotrophomonas maltophilia (strain R551-3)

Class: Purine metabolism

Sub-pathway: 5-amino-1-(5-phospho-D-ribosyl)imidazole-4-carboxamide from 5-amino-1-(5-phospho-D-ribosyl)imidazole-4-carboxylate
Step 1 of 2: Phosphoribosylaminoimidazole-succinocarboxamide synthase, gene purC (Smal_3727), UniProt B4SLF7, EC 6.3.2.6
  5-amino-1-(5-phospho-D-ribosyl)imidazole-4-carboxylate + L-aspartate + ATP = (2S)-2-[5-amino-1-(5-phospho-beta-D-ribosyl)imidazole-4-carboxamido]succinate + ADP + phosphate + 2 H(+) [RHEA:22628]
  Evidence for the pathway: by sequence model

Sub-pathway: 5-formamido-1-(5-phospho-D-ribosyl)imidazole-4-carboxamide from 5-amino-1-(5-phospho-D-ribosyl)imidazole-4-carboxamide (10-formyl THF route)
Step 1 of 1: Bifunctional purine biosynthesis protein PurH, gene purH (Smal_3662), UniProt B4SL92, EC 2.1.2.3, 3.5.4.10
  (6R)-10-formyltetrahydrofolate + 5-amino-1-(5-phospho-beta-D-ribosyl)imidazole-4-carboxamide = 5-formamido-1-(5-phospho-D-ribosyl)imidazole-4-carboxamide + (6S)-5,6,7,8-tetrahydrofolate [RHEA:22192]
  IMP + H2O = 5-formamido-1-(5-phospho-D-ribosyl)imidazole-4-carboxamide [RHEA:18445]
  Evidence for the pathway: by sequence model

Sub-pathway: IMP from 5-formamido-1-(5-phospho-D-ribosyl)imidazole-4-carboxamide
Step 1 of 1: Bifunctional purine biosynthesis protein PurH, gene purH (Smal_3662), UniProt B4SL92, EC 2.1.2.3, 3.5.4.10
  (6R)-10-formyltetrahydrofolate + 5-amino-1-(5-phospho-beta-D-ribosyl)imidazole-4-carboxamide = 5-formamido-1-(5-phospho-D-ribosyl)imidazole-4-carboxamide + (6S)-5,6,7,8-tetrahydrofolate [RHEA:22192]
  IMP + H2O = 5-formamido-1-(5-phospho-D-ribosyl)imidazole-4-carboxamide [RHEA:18445]
  Evidence for the pathway: by sequence model

Sub-pathway: N(2)-formyl-N(1)-(5-phospho-D-ribosyl)glycinamide from N(1)-(5-phospho-D-ribosyl)glycinamide (formate route)
Step 1 of 1: Formate-dependent phosphoribosylglycinamide formyltransferase, gene purT (Smal_1107), UniProt B4SP00, EC 6.3.1.21
  N(1)-(5-phospho-beta-D-ribosyl)glycinamide + formate + ATP => N(2)-formyl-N(1)-(5-phospho-beta-D-ribosyl)glycinamide + ADP + phosphate + H(+) [RHEA:24829]
  Function: Involved in the de novo purine biosynthesis. Catalyzes the transfer of formate to 5-phospho-ribosyl-glycinamide (GAR), producing 5-phospho-ribosyl-N-formylglycinamide (FGAR). Formate is provided by PurU via hydrolysis of 10-formyl-tetrahydrofolate.
  Evidence for the pathway: by sequence model

Sub-pathway: 5-amino-1-(5-phospho-D-ribosyl)imidazole from N(2)-formyl-N(1)-(5-phospho-D-ribosyl)glycinamide
Step 2 of 2: Phosphoribosylformylglycinamidine cyclo-ligase, gene purM (Smal_0969), UniProt B4SN29, EC 6.3.3.1
  2-formamido-N(1)-(5-O-phospho-beta-D-ribosyl)acetamidine + ATP = 5-amino-1-(5-phospho-beta-D-ribosyl)imidazole + ADP + phosphate + H(+) [RHEA:23032]
  Location: Cytoplasm
  Evidence for the pathway: by sequence model
